MNXR120936: reaction in the MetaNetX namespace

Reaction: diphosphate (MNXM11) + a bacteriochlorophyll e (MNXM43249) = (2E,6E)-farnesyl diphosphate (MNXM1363833) + a bacteriochlorophyllide e (MNXM164451)
Not balanced or not checked.
Compounds:
- diphosphate (MNXM11; chebi:33019), HO7P2, charge -3, SMILES [H]OP(=O)([O-])OP(=O)([O-])[O-]
- a bacteriochlorophyll e (MNXM43249; metacycM:CPD-9094), C49H54MgN4O5*3, charge -1, SMILES [*]CC1=C2C(=O)[CH-]C3=C2N2C1=CC1=N4C(=CC5=C(C(C)O)C(C)=C6C(C)=C7[C@@H](C)[C@H](CCC(=O)OC/C=C(\C)CC/C=C(\C)CCC=C(C)C)C3=N7~[Mg]2~4N56)C(C=O)=C1CC([*])[*]
- (2E,6E)-farnesyl diphosphate (MNXM1363833; chebi:175763), C15H25O7P2, charge -3, SMILES CC(C)=CCC/C(C)=C/CC/C(C)=C/COP(=O)([O-])OP(=O)([O-])[O-]
- a bacteriochlorophyllide e (MNXM164451; chebi:136512), C32H27MgN4O5*2, charge -1, SMILES [*]CC1=C(C=O)C2=[N+]3C1=CC1=C([*])C4=C5C(=C6[C@@H](CCC(=O)[O-])[C@H](C)C7=[N+]6[Mg-2]3(N3C(=C2)C(C(C)O)=C(C)C3=C7C)N15)CC4=O
EC numbers: 2.5.1.bl

The same reaction in each source database:
- MetaCyc RXN-17464: a bacteriochlorophyllide e + (2E,6E)-farnesyl diphosphate + H+ => a bacteriochlorophyll e + diphosphate
